Curated chemical-gene interactions, Comparative Toxicogenomics Database
Organism: Rattus norvegicus

The compound affects the expression of mRNA:
- Cyp1a1, Cyp1b1 (PMID 27099206)

The compound results in increased phosphorylation of protein:
- Tp53 (PMID 16005925)

Interactions in context:
- [1,2,5,6-dibenzanthracene co-treated with the compound] affects the expression of ABCD3 mRNA (PMID 18711122)
- [Benzo(a)pyrene co-treated with the compound] affects the expression of ABCD3 mRNA (PMID 18711122)
- [1,2,5,6-dibenzanthracene co-treated with the compound] affects the expression of ACOX2 mRNA (PMID 18711122)
- the compound binds to and results in increased activity of AHR protein (PMID 11525907)
- [1,2,5,6-dibenzanthracene co-treated with the compound] affects the expression of AKR1B1 mRNA (PMID 18711122)
- [Benzo(a)pyrene co-treated with the compound] affects the expression of ARFGAP1 mRNA (PMID 18711122)
- [Benzo(a)pyrene co-treated with the compound] affects the expression of CCR2 mRNA (PMID 18711122)
- [1,2,5,6-dibenzanthracene co-treated with the compound] affects the expression of CDH17 mRNA (PMID 18711122)
- [Benzo(a)pyrene co-treated with the compound] affects the expression of CDH17 mRNA (PMID 18711122)
- [1,2,5,6-dibenzanthracene co-treated with the compound] affects the expression of CLDN7 mRNA (PMID 18711122)
- 1,2,5,6-dibenzanthracene promotes the reaction [the compound results in increased expression of CYP1A1 mRNA] (PMID 18711122)
- the compound affects the reaction [Benzo(a)pyrene affects the expression of CYP1A1 mRNA] (PMID 27099206)
- the compound promotes the reaction [1,2,5,6-dibenzanthracene results in increased expression of CYP1A1 mRNA] (PMID 18711122)
- the compound promotes the reaction [Benzo(a)pyrene results in increased expression of CYP1A1 mRNA] (PMID 18711122)
- [1,2,5,6-dibenzanthracene co-treated with the compound] affects the expression of CYP1A2 mRNA (PMID 18711122)
- [Benzo(a)pyrene co-treated with the compound] affects the expression of CYP1A2 mRNA (PMID 18711122)
- [2,4,3',5'-tetramethoxystilbene results in decreased activity of CYP1B1 protein] which results in decreased activity of the compound (PMID 17961608)
- [2,4,3',5'-tetramethoxystilbene results in decreased activity of CYP1B1 protein] which results in decreased susceptibility to the compound (PMID 17961608)
- the compound affects the reaction [Benzo(a)pyrene affects the expression of CYP1B1 mRNA] (PMID 27099206)
- [fluoranthene results in decreased activity of CYP1B1 protein] which results in decreased activity of the compound (PMID 17961608)
- [fluoranthene results in decreased activity of CYP1B1 protein] which results in decreased susceptibility to the compound (PMID 17961608)
- [1,2,5,6-dibenzanthracene co-treated with the compound] affects the expression of DUSP1 mRNA (PMID 18711122)
- [1,2,5,6-dibenzanthracene co-treated with the compound] affects the expression of EHHADH mRNA (PMID 18711122)
- [1,2,5,6-dibenzanthracene co-treated with the compound] affects the expression of HSD11B1 mRNA (PMID 18711122)
- [Benzo(a)pyrene co-treated with the compound] affects the expression of HSD11B1 mRNA (PMID 18711122)
- [Benzo(a)pyrene co-treated with the compound] affects the expression of ID1 mRNA (PMID 18711122)
- [1,2,5,6-dibenzanthracene co-treated with the compound] affects the expression of LBP mRNA (PMID 18711122)
- [Benzo(a)pyrene co-treated with the compound] affects the expression of LBP mRNA (PMID 18711122)
- the compound results in increased phosphorylation of and results in increased activity of MAPK1 protein (PMID 16005925)
- pifithrin inhibits the reaction [the compound results in increased phosphorylation of MAPK1 protein] (PMID 16005925)
- U 0126 inhibits the reaction [the compound results in increased phosphorylation of MAPK1 protein] (PMID 16005925)
- the compound results in increased phosphorylation of and results in increased activity of MAPK14 protein (PMID 16005925)
- pifithrin inhibits the reaction [the compound results in increased phosphorylation of MAPK14 protein] (PMID 16005925)
- SB 203580 promotes the reaction [the compound results in increased phosphorylation of MAPK14 protein] (PMID 16005925)
- U 0126 inhibits the reaction [the compound results in increased phosphorylation of MAPK14 protein] (PMID 16005925)
- the compound results in increased phosphorylation of and results in increased activity of MAPK3 protein (PMID 16005925)
- pifithrin inhibits the reaction [the compound results in increased phosphorylation of MAPK3 protein] (PMID 16005925)
- U 0126 inhibits the reaction [the compound results in increased phosphorylation of MAPK3 protein] (PMID 16005925)
- [Benzo(a)pyrene co-treated with the compound] affects the expression of ME1 mRNA (PMID 18711122)
- [1,2,5,6-dibenzanthracene co-treated with the compound] affects the expression of NQO1 mRNA (PMID 18711122)
- [1,2,5,6-dibenzanthracene co-treated with the compound] affects the expression of NUP58 mRNA (PMID 18711122)
- [1,2,5,6-dibenzanthracene co-treated with the compound] affects the expression of NUPR1 mRNA (PMID 18711122)
- [1,2,5,6-dibenzanthracene co-treated with the compound] affects the expression of PTGR1 mRNA (PMID 18711122)
- [Benzo(a)pyrene co-treated with the compound] affects the expression of PTGR1 mRNA (PMID 18711122)
- [1,2,5,6-dibenzanthracene co-treated with the compound] affects the expression of RRAD mRNA (PMID 18711122)
- [Benzo(a)pyrene co-treated with the compound] affects the expression of RRAD mRNA (PMID 18711122)
- [1,2,5,6-dibenzanthracene co-treated with the compound] affects the expression of SERPIND1 mRNA (PMID 18711122)
- [1,2,5,6-dibenzanthracene co-treated with the compound] affects the expression of SLC16A1 mRNA (PMID 18711122)
- [Benzo(a)pyrene co-treated with the compound] affects the expression of SMAD3 mRNA (PMID 18711122)
- [Benzo(a)pyrene co-treated with the compound] affects the expression of SPP1 mRNA (PMID 18711122)
- [Benzo(a)pyrene co-treated with the compound] affects the expression of SPTBN2 mRNA (PMID 18711122)
- pifithrin inhibits the reaction [the compound results in increased phosphorylation of TP53 protein] (PMID 16005925)
- SB 203580 inhibits the reaction [the compound results in increased phosphorylation of TP53 protein] (PMID 16005925)
- U 0126 inhibits the reaction [the compound results in increased phosphorylation of TP53 protein] (PMID 16005925)
- [1,2,5,6-dibenzanthracene co-treated with the compound] affects the expression of TSC22D3 mRNA (PMID 18711122)
- [1,2,5,6-dibenzanthracene co-treated with the compound] affects the expression of TUBB5 mRNA (PMID 18711122)
- [Benzo(a)pyrene co-treated with the compound] affects the expression of TUBB5 mRNA (PMID 18711122)
- [1,2,5,6-dibenzanthracene co-treated with the compound] affects the expression of UGCG mRNA (PMID 18711122)

Compound: dibenzo(a,l)pyrene (MeSH C041517)
